NrdR regulon
Reinekea sp. MED297, RegPrecise 3

Biological process: Deoxyribonucleotide biosynthesis
Effector: Deoxyribonucleotides
Regulator family: NrdR
Regulator locus tag: MED297_09496
Regulog: NrdR - Oceanospirillales/Alteromonadales
Regulator type: Transcription factor
Regulation mode: repressor
Size: 4 genes in 2 operons
Method: comparative genomics reconstruction; positions are relative to the first gene's start codon

Regulated operons:
- nrdA-nrdB. Sites: ACACAATATATGGTTT at -397 (score 4.8); GCCCTATATGTTGTGT at -366 (score 4.9). Genes: nrdA (MED297_18987): Ribonucleotide reductase of class Ia (aerobic), alpha subunit (EC 1.17.4.1); nrdB (MED297_18982): Ribonucleotide reductase of class Ia (aerobic), beta subunit (EC 1.17.4.1).
- nrdJa-nrdJa. Sites: CCACTACAGGTTGTGT at -165 (score 4.8); ACACTACAGGTAGTGC at -133 (score 4.5). Genes: nrdJa (MED297_14097): Ribonucleotide reductase of class II (coenzyme B12-dependent) (EC 1.17.4.1); nrdJa (MED297_14092): Ribonucleotide reductase of class II (coenzyme B12-dependent), alpha subunit (EC 1.17.4.1).
